Pathway figure: Complement activation pathways - classical (blue), lectin (tan/yellow), and alternative (purple) – that converge on C3 cleavage
Paper: Complement response to burn injury: systematic review and meta-analysis of patient and animal studies. Patrick P. G. Mulder, et al. Front Immunol. 2026 Feb 25;17(NA). PMC12975936, F1
Candidate Homo sapiens genes, from OCR of the figure and alias matching: CD55, C3, CRP, C1R, C1S, C2, CR1, C4A, C4B, FH, C5, C6, C7, C9

Caption: The complement activation pathways - classical (blue), lectin (tan/yellow), and alternative (purple) – that converge on C3 cleavage. The classical pathway is activated by IgM and CRP binding to C1q, followed by C1r/C1s-mediated cleavage of C4 and C2, forming the C4b2b convertase. C1 inhibitor (C1-Inh) regulates C1 activation. The lectin pathway is triggered by MBL/CL binding, activating MASPs to cleave C4 and C2. The alternative pathway initiates through spontaneous C3 tick-over, forming C3(H2O) that binds Factor B to generate C3(H2O)Bb. This cleaves C3 to produce C3b, which binds FB to form the amplification convertase C3bBb, stabilized by properdin and negatively regulated by CD55. C3 cleavage generates anaphylatoxin C3a and opsonin C3b. Factor I (FI), with cofactors Factor H (FH) and C4BP, degrades C3b and C4b into iC3b, C3c, and C3d fragments. Carboxypeptidase N (CPN) inactivates C3a. C5 convertases from all pathways cleave C5 into anaphylatoxin C5a and C5b, initiating terminal pathway (orange) assembly of C6-C9 into the membrane attack complex (C5b-9/MAC). CR1 binds C3b/C4b for immune complex clearance. CH50/CH100 (top, multi-colored) measures total complement activity
